lubazodone hydrochloride
organism not stated, Comparative Toxicogenomics Database, MeSH C105748

Lubazodone hydrochloride binds to protein:
- HTR2A, SLC6A4 (PMID 21823597)
